Organism: Arabidopsis thaliana
Source: PlantGSEA

Genes (19):
TPPE, MYR2, NAS4, AT1G49840, AT1G60590, AT3G42570, AT5G01015, RLK, AT4G15830, AT1G14345, EPR1, MPK19, HCF244, PCB2, AT3G48460, XTH31, AT1G23205, AT3G17640, AT3G01060

Suppressed by both M. persicae feeding (De Vos et al. 2005) and saliva infiltration (Table 2 PubmedID:19558622)

Gene list: DEVOS_M.PERSICAE-FEEDING_SALIVA-INFILTRATION_DN
Myzus persicae (green peach aphid) feeding on Arabidopsis thaliana induces a defence response, quantified as reduced aphid progeny production, in infested leaves but not in other parts of the plant. Similarly, infiltration of aphid saliva into Arabidopsis leaves causes only a local increase in aphid resistance. Further characterization of the defence-eliciting salivary components indicates that Arabidopsis recognizes a proteinaceous elicitor with a size between 3 and 10 kD. Genetic analysis using well-characterized Arabidopsis mutants shows that saliva-induced resistance against M. persicae is independent of the known defence signalling pathways involving salicylic acid, jasmonate and ethylene. Among 78 Arabidopsis genes that were induced by aphid saliva infiltration, 52 had been identified previously as aphid-induced, but few are responsive to the well-known plant defence signalling molecules salicylic acid and jasmonate. Quantitative PCR analyses confirm expression of saliva-induced genes. In particular, expression of a set of O-methyltransferases, which may be involved in the synthesis of aphid-repellent glucosinolates, was significantly up-regulated by both M. persicae feeding and treatment with aphid saliva. However, this did not correlate with increased production of 4-methoxyindol-3-ylmethylglucosinolate, suggesting that aphid salivary components trigger an Arabidopsis defence response that is independent of this aphid-deterrent glucosinolate
Authors: Liming Lai and Xijin Ge
Collection: Literature
